Possible Homo sapiens genes, matched automatically to the figure's text: ADCY8, ADCY7, PRKAR2B, GRM2, ADCY3, ADCY5, PRKAR1B, ADCY6, GRM3, ADCY9, ADCY4, PRKAR2A, PRKACG, PRKACA, PRKACB, ADCY10, ADCY1, PRKAR1A, ADCY2

Caption: A schematic summary graph shows that mGluR2/3 agonists reduce glutamate release at presynaptic site by inhibiting AC-cAMP-PKA signaling pathway.
Paper: Perspectives on the mGluR2/3 agonists as a therapeutic target for schizophrenia: still promising or a dead end?. Meng-Lin Li, et al. Prog Neuropsychopharmacol Biol Psychiatry. ;60:66-76. PMC4426221, F1
Pathway figure: Schematic summary graph shows that mGluR2/3 agonists reduce glutamate release at presynaptic site by inhibiting AC-cAMP-PKA signaling pathway
